# metJ (Met repressor, metJ, UniProt P0A8U6)

Organism: Escherichia coli K-12

## Function
This regulatory protein, when combined with SAM (S-adenosylmethionine) represses the expression of the methionine regulon and of enzymes involved in SAM synthesis. It is also autoregulated.

## Reactions it takes part in
2 metJ + 2 S-Adenosylmethionine => MetJ-S-adenosylmethionine DNA-binding transcriptional repressor

## Regulation
metJ inhibits (-) metJ binding site